Unc5d
Organism: Mus musculus
Protein name: Netrin receptor UNC5D

Ligands in cell-cell communication lists:
1. Ntn1 (Netrin-1): listed by Baccin 2020, Cain 2020, CellTalkDB, ConnectomeDB2025, LIANA mouse consensus, OmniPath ligrecextra, Skelly 2018; secreted ligand; curators' verdict: not expressed; PMID 25149138, 21673655
2. Flrt1 (Leucine-rich repeat transmembrane protein FLRT1): listed by CellChatDB v2, ConnectomeDB2025; UNC5 signalling; cell-cell contact; PMID 27091502, 26633812
3. Flrt2 (Leucine-rich repeat transmembrane protein FLRT2): listed by CellChatDB v2, ConnectomeDB2025; UNC5 signalling; cell-cell contact; PMID 27091502, 21673655, 26633812
4. Flrt3 (Leucine-rich repeat transmembrane protein FLRT3): listed by CellChatDB v2, ConnectomeDB2025; UNC5 signalling; cell-cell contact; PMID 27091502, 21673655, 26633812
5. Gpc3 (Glypican-3): listed by LIANA mouse consensus
6. Ntn4 (Netrin-4): listed by CellChatDB v2; Netrin signalling; cell-cell contact